Receptor: CD160
Organism: Homo sapiens
Protein name: CD160 antigen

Ligands in cell-cell communication lists:
- TNFRSF14 (Tumor necrosis factor receptor superfamily member 14): listed by ConnectomeDB2025, NicheNet v2, connectomeDB2020; most lists have ligand and receptor the other way round; plasma membrane ligand; PMID 31332204, 18193050, 34709351
- HLA-C (HLA class I histocompatibility antigen, C alpha chain): listed by ConnectomeDB2025, ICELLNET v2; HLA recognition; PMID 12486241
- HLA-G (HLA class I histocompatibility antigen, alpha chain G): listed by ConnectomeDB2025, ICELLNET v2; HLA recognition; PMID 16809620